Macrophage Involvement in Medication-Related Osteonecrosis of the Jaw (MRONJ): A Comprehensive, Short Review
Macrophage Involvement in Medication-Related Osteonecrosis of the Jaw (MRONJ): A Comprehensive, Short Review. Ioannis Gkouveris, et al. Cancers (Basel). 2022 Jan;14(2):330. PMC8773732, F1

In vitro effects of antiresorptives on macrophage signaling cascades. BPs’ internalization by macrophages results in inhibition of the mevalonate pathway and SOCS1/3 signaling and augments NLRP3 inflammasome activity. Moreover, BPs enhance IFNγ/STAT1 and TLR4 signaling, driving to NFκB hyper-activity. In addition, downregulation of key mevalonate enzymes inhibits PI3K-dependent M2 polarization. Altogether, BPs favor M1 polarization and contribute to a pro-inflammatory phenotype that results in mature IL1b/IL18 synthesis as well as IL6, iNOS, and TNFα release. Denosumab administration inhibits RANK downstream signaling pathways, including NFκΒ- and PI3K/AKT-dependent M2 polarization. (NLRP3, NOD-like receptor proteins 3; SOCS, Suppressors of cytokine signaling; STAT, Signal transducer and activator of transcription; PI3K, Phosphoinositide 3 kinases).

Automatic matches of the figure's words to Homo sapiens gene names (unchecked): IL1B, IFNG, TLR4, TNF, STAT1, SOCS1, SOCS3, RHO, NLRP3, TRAF6
